CXCL14
Organism: Homo sapiens
Identifier: O95715
Protein name: C-X-C motif chemokine 14

Regulation collected from pathway and interaction resources:
1. SP1 (Transcription factor Sp1) induces transcription of CXCL14 [CytReg, ExTRI, TRRUST, DoRothEA confidence D; PMID 10644332, 22382027, 7479086]
2. BCL6 (B-cell lymphoma 6 protein) induces transcription of CXCL14 [CytReg; PMID 21106671]
3. GLI1 (Transcription activator GLI1) induces transcription of CXCL14 [TFactS; PMID 19095649]
4. IRF8 (Interferon regulatory factor 8) represses transcription of CXCL14 [CytReg; PMID 21731497]
5. hsa-miR-582-3p targets the mRNA of CXCL14 [miRTarBase; PMID 33312754]

Intercellular roles and location: ecm, intracellular, ligand, secreted